Reaction: a tRNA precursor with a 5' extension (MNXM7207) + Ribonucleoside-Monophosphates (MNXM737915) = a tRNA precursor with a 5' extension and a long 3' trailer (MNXM8463)
Not balanced or not checked.

The same reaction in each source database:
- ModelSEED: CPD0-2351 = CPD0-2354 + Ribonucleoside-Monophosphates

Names: exoribonuclease II; 5'-exoribonuclease (misleading); BN ribonuclease; Escherichia coli exo-RNase II; RNase II; RXN0-4222.c; exoribonuclease (misleading); ribonuclease II; ribonuclease Q
EC numbers: 3.1.13.1 (exoribonuclease II)
Source identifiers: ModelSEED rxn26074
MetaNetX MNXR177661
